One subsystem of iECD_1391, a genome-scale metabolic model of Escherichia coli BL21(DE3): 1 reaction and 1 gene.

reaction | equation | compartment | EC | gene rule | PMID
3-oxoadipyl-CoA thiolase | CoA + 3-Oxoadipyl-CoA -> Acetyl-CoA + Succinyl-CoA | cytosol | 2.3.1.16, 2.3.1.174 | yqeF [ECD_02692] | -

Subsystem: Benzoate degradation